MNXR203867: reaction in the MetaNetX namespace

Reaction: S-adenosyl-L-homocysteine (MNXM1102167) + 15-DMT or M-III, 15-O-desmethyl tacrolimus (MNXM1560250) + H(+) (MNXM1) = S-adenosyl-L-methionine (MNXM1363767) + 13,15-O-didesmethyl tacrolimus (MNXM1560248)
Mass and charge balanced.
Compounds:
- S-adenosyl-L-homocysteine (MNXM1102167; chebi:57856), C14H20N6O5S, charge 0, SMILES NC1=NC=NC2=C1N=CN2[C@@H]1O[C@H](CSCC[C@H]([NH3+])C(=O)[O-])[C@@H](O)[C@H]1O
- 15-DMT or M-III, 15-O-desmethyl tacrolimus (MNXM1560250; vmhM:15dmt), C43H67NO12, charge 0, SMILES C=CCC1/C=C(/C)CC(C)CC(O)C2OC(O)(C(=O)C(=O)N3CCCCC3C(=O)OC(/C(C)=C/C3CCC(O)C(OC)C3)C(C)C(O)CC1=O)C(C)CC2OC
- H(+) (MNXM1; mnx:PROTON), H, charge 1, SMILES [H+]
- S-adenosyl-L-methionine (MNXM1363767; chebi:59789), C15H23N6O5S, charge 1, SMILES C[S+](CC[C@H]([NH3+])C(=O)[O-])C[C@H]1O[C@@H](N2C=NC3=C2N=CN=C3N)[C@H](O)[C@@H]1O
- 13,15-O-didesmethyl tacrolimus (MNXM1560248; vmhM:1513tacr), C42H65NO12, charge 0, SMILES C=CCC1C=C(C)CC(C)CC(O)C(O)C2CC(C)C(O)(O2)C(=O)C(=O)N2CCCCC2C(=O)OC(C(C)=CC2CCC(O)C(OC)C2)C(C)C(O)CC1=O

The same reaction in each source database:
- VMH 1513DTALThr: S-Adenosyl-L-homocysteine + h + 15-DMT or M-III, 15-O-desmethyl tacrolimus => S-Adenosyl-L-methionine + 13,15-O-didesmethyl tacrolimus
